Pathway figure: Impact of MK2- and IKK-dependent phosphorylation on RIPK1 function
Paper: To die or not to die: Regulatory feedback phosphorylation circuits determine receptor-interacting protein kinase-1 (RIPK1) function. Manoj B. Menon, et al. Mol Cell Oncol. 2018;5(1):e1396389. PMC5791865, Figure 1
Text mining of the figure suggests these Homo sapiens genes: RIPK1, CASP8, FADD

Caption: Impact of MK2- and IKK-dependent phosphorylation on RIPK1 function. In the physiological cell survival state RIPK1 is subjected to ubiquitination by IAP family proteins. Depletion of IAPs by genotoxic stress or smac mimetics leads to RIPK1 deubiquitination and assembly of an immature ripoptosome containing cellular FLICE (FADD-like IL-1β-converting enzyme)-like inhibitory protein (c-FLIP, also known as CASP8 and FADD-like apoptosis regulator CFLAR), FADD and CASP8. In this complex RIPK1 is phosphorylated at the intermediate domain by MK2 and IKK which prevents RIPK1 activation, autophosphorylation and ripoptosome maturation. Cell survival is consequently still perpetuated. However, if RIPK1 feedback phosphorylation by MK2 and IKK is blocked, or if c-FLIPs are depleted, the ripoptosome then matures to a fully active complex characterized by CASP8 dimer formation and caspase activation. The active ripoptosome resembles complex II in the TNFR pathway and may execute cell death by caspase-dependent apoptosis or necroptosis. DD: death domain; DED: death effector domain; RHIM: RIPK homotypic interaction motif.
